Curated chemical-gene interactions, Comparative Toxicogenomics Database
Organism: Rattus norvegicus

The compound results in decreased activity of protein:
- Ache (PMID 18571635)
- Bche (PMID 19345205)

The compound results in decreased expression of protein:
- Chrm1 (PMID 28837785)

Interactions in context:
- the compound inhibits the reaction [Scopolamine results in increased activity of ACHE protein] (PMID 28837785)
- the compound inhibits the reaction [Scopolamine results in increased expression of BAX protein] (PMID 27346436)
- the compound inhibits the reaction [Scopolamine results in decreased expression of BCL2 protein] (PMID 27346436)
- the compound inhibits the reaction [Scopolamine results in increased cleavage of CASP3 protein] (PMID 27346436)
- the compound inhibits the reaction [Scopolamine results in decreased activity of CAT protein] (PMID 27346436)
- the compound inhibits the reaction [Scopolamine results in decreased expression of NFE2L2 protein] (PMID 27346436)
- the compound promotes the reaction [Scopolamine results in decreased secretion of NGF protein] (PMID 27346436)

Effects on cell and tissue processes:
- the compound inhibits the reaction [Scopolamine results in increased apoptotic process], in Neuroglia, Cell Line, Tumor (PMID 27346436)
- the compound inhibits the reaction [Scopolamine results in decreased cellular metabolic process], in Neuroglia, Cell Line, Tumor (PMID 27346436)
- the compound inhibits the reaction [[Scopolamine results in increased reactive oxygen species metabolic process] which results in increased abundance of Reactive Oxygen Species], in Neuroglia, Cell Line, Tumor (PMID 27346436)
- the compound inhibits the reaction [Scopolamine affects regulation of mitochondrial membrane potential], in Neuroglia, Cell Line, Tumor, Mitochondria (PMID 27346436)
- the compound inhibits the reaction [Scopolamine results in increased release of cytochrome c from mitochondria], in Neuroglia, Cell Line, Tumor, Mitochondria (PMID 27346436)

Compound: Galantamine (MeSH D005702)
